Organism: Homo sapiens
Specific function: May function in membrane trafficking. Exhibits calcium- dependent phospholipid binding properties
Domains: C2 (PF00168), Copine (PF07002)

Associated metabolites
Calcium

References
PMID 15489334, PMID 17525332

Protein: Copine-8 (gene CPNE8, UniProt Q86YQ8, HMDBP07626, locus 12q12); also called Copine VIII